Thermodynamics of the reactions of dihydrolipoamide dehydrogenase (EC 1.8.1.4), NIST TECRDB

dihydro--lipoate(aq) + NAD(aq) =-lipoate(aq) + NADH(aq)
  Goldman D.S.; Biochim. Biophys. Acta; 32 80 (1959). Method: spectrophotometry. Buffer: phosphate (0.06 mol dm-3).
  - K' 0.0055, T 295.15 K, pH 6, rating B
dihydro--lipoate(aq) + NAD(aq) =-lipoate(aq) + NADH(aq)
  Sanadi D.R.; Langley M.; Searls R.L.; J. Biol. Chem.; 234 178 (1959). Method: spectrophotometry. Buffer: phosphate (0.05 mol dm-3).
  - K' 0.13, T 295.15 K, pH 7.1, rating C
dihydro--lipoate(aq) + NAD(aq) =-lipoate(aq) + NADH(aq)
  Sanadi D.R.; Searls R.L.; Biochim. Biophys. Acta; 24 220 (1957). Method: spectrophotometry. Buffer: phosphate (0.026 mol dm-3).
  - K' 0.21, T 295.15 K, pH 7.1, rating C
dihydro--lipoate(aq) + NAD(aq) =-lipoate(aq) + NADH(aq)
  Liegel J.; "The Equilibrium Constant for the Glycine Synthase Reaction"; Thesis The University of Texas (1985). Method: spectrophotometry. Buffer: potassium phosphate (0.050 mol dm-3) or sodium pyrophosphate (0.030 mol dm-3).
  - K' 6.55, T 311.15 K, pH 8.49, I 0.25 M, rating A
  - K' 0.138, T 298.15 K, pH 6.87, I 0.25 M, rating A
  - K' 0.13, T 298.15 K, pH 6.89, I 0.25 M, rating A
  - K' 0.267, T 298.15 K, pH 7.08, I 0.25 M, rating A
  - K' 0.27, T 298.15 K, pH 7.09, I 0.25 M, rating A
  - K' 0.579, T 298.15 K, pH 7.41, I 0.25 M, rating A
  - K' 0.36, T 298.15 K, pH 7.37, I 0.1 M, rating A
  - K' 0.349, T 298.15 K, pH 7.21, I 0.35 M, rating A
  - K' 0.334, T 298.15 K, pH 7.14, I 0.6 M, rating A
  - K' 0.16, T 298.15 K, pH 7.03, I 1.1 M, rating A
  - K' 0.264, T 298.15 K, pH 7.05, I 1.1 M, rating A
  - K' 0.051, T 311.15 K, pH 6.27, I 0.25 M, rating A
  - K' 0.141, T 311.15 K, pH 6.73, I 0.25 M, rating A
  - K' 0.129, T 311.15 K, pH 6.82, I 0.25 M, rating A
  - K' 0.15, T 311.15 K, pH 6.84, I 0.25 M, rating A
  - K' 0.139, T 311.15 K, pH 6.91, I 0.25 M, rating A
  - K' 0.197, T 311.15 K, pH 6.94, I 0.25 M, rating A
  - K' 0.26, T 311.15 K, pH 6.98, I 0.25 M, rating A
  - K' 0.116, T 311.15 K, pH 7.05, pMg 2, I 0.25 M, rating A
  - K' 0.266, T 311.15 K, pH 7.06, I 0.25 M, rating A
  - K' 0.34, T 311.15 K, pH 7.07, I 0.25 M, rating A
  - K' 0.257, T 311.15 K, pH 7.16, pMg 2, I 0.25 M, rating A
  - K' 0.268, T 311.15 K, pH 7.17, I 0.25 M, rating A
  - K' 0.309, T 311.15 K, pH 7.25, I 0.25 M, rating A
  - K' 0.385, T 311.15 K, pH 7.3, I 0.25 M, rating A
  - K' 0.498, T 311.15 K, pH 7.35, I 0.25 M, rating A
  - K' 0.634, T 311.15 K, pH 7.58, I 0.25 M, rating A
  - K' 3.55, T 311.15 K, pH 8.27, I 0.25 M, rating A
  - K' 3.55, T 311.15 K, pH 8.39, I 0.25 M, rating A
  - K' 0.271, T 311.15 K, pH 7.05, I 0.25 M, rating A
  - K' 0.321, T 311.15 K, pH 7.24, I 0.25 M, rating A
  - K' 2.37, T 311.15 K, pH 8.09, I 0.25 M, rating A
  - K' 0.329, T 298.15 K, pH 7.12, I 0.25 M, rating A
  - K' 2.04, T 311.15 K, pH 8.12, I 0.25 M, rating A
  - K' 0.1, T 298.15 K, pH 6.6, I 0.12 M, rating A
  - K' 0.067, T 311.15 K, pH 6.41, I 0.25 M, rating A
  - K' 0.187, T 311.15 K, pH 6.94, I 0.25 M, rating A
  - K' 3.86, T 311.15 K, pH 8.49, I 0.25 M, rating A
  - K' 0.294, T 298.15 K, pH 7.09, I 0.25 M, rating A
  - K' 0.287, T 298.15 K, pH 7.19, I 0.35 M, rating A
  - K' 0.088, T 311.15 K, pH 6.72, I 0.25 M, rating A
  - K' 0.253, T 298.15 K, pH 7.11, I 0.6 M, rating A
  - K' 0.143, T 311.15 K, pH 6.91, I 0.25 M, rating A
  - K' 0.105, T 311.15 K, pH 7.07, pMg 2, I 0.25 M, rating A
  - K' 2.75, T 311.15 K, pH 8.29, I 0.25 M, rating A
  - K' 0.445, T 298.15 K, pH 7.35, I 0.25 M, rating A
  - K' 0.338, T 298.15 K, pH 7.18, I 0.35 M, rating A
  - K' 0.141, T 311.15 K, pH 6.75, I 0.25 M, rating A
  - K' 0.271, T 311.15 K, pH 6.98, I 0.25 M, rating A
  - K' 0.351, T 311.15 K, pH 7.23, I 0.25 M, rating A
  - K' 0.328, T 311.15 K, pH 7.09, I 0.25 M, rating A
  - K' 0.62, T 311.15 K, pH 7.6, I 0.25 M, rating A
  - K' 0.138, T 311.15 K, pH 6.79, I 0.25 M, rating A
dihydrolipoamide(aq) + NAD(aq) = lipoamide(aq) + NADH(aq)
  Sanadi D.R.; Langley M.; Searls R.L.; J. Biol. Chem.; 234 178 (1959). Method: spectrophotometry. Buffer: phosphate (0.05 mol dm-3).
  - K' 0.081, T 295.15 K, pH 6.23, rating B
  - K' 0.18, T 295.15 K, pH 6.86, rating B
  - K' 0.65, T 295.15 K, pH 7.74, rating B
  - K' 1, T 295.15 K, pH 7.9, rating B
  - K' 3.6, T 295.15 K, pH 8.59, rating B
  - K' 0.36, T 295.15 K, pH 7.53, rating B
  - K' 4.8, T 295.15 K, pH 9.08, rating B
  - K' 2.6, T 295.15 K, pH 8.42, rating B
  - K' 0.28, T 295.15 K, pH 7.19, rating B
  - K' 1.5, T 295.15 K, pH 8.23, rating B